Pathway figure: Proposed mechanisms for the cardioprotective actions of PDE5 inhibitors
Paper: Targeting phosphodiesterase 5 as a therapeutic option against myocardial ischaemia/reperfusion injury and for treating heart failure. Sevil Korkmaz‐Icöz, et al. Br J Pharmacol. 2018 Jan;175(2):223-231. PMC5758391, Figure 2
Automatic matches of the figure's words to Homo sapiens gene names (unchecked): PRKG1

Caption: Proposed mechanisms for the cardioprotective actions of PDE5 inhibitors. PDE5 inhibitors activate PKG by preventing the breakdown of cGMP and increasing the generation of NO‐driven cGMP. The NO–cGMP–PKG signalling pathway has a direct cardioprotective effect on the myocardium by opening mitochondrial ATP‐dependent potassium channels (mitoKATP) and stimulating calcium activated potassium channels (KCa). In addition, PDE5 inhibition promotes anti‐apoptotic and anti‐inflammatory effects, decreases hypertrophy, ventricular arrhythmias and myocardial fibrosis and also reduces oxidative stress by activating SIRT1. The NO–cGMP–PKG pathway also leads to beneficial cardiac effects by inducing direct vasodilator responses. Hence, basic science data and clinical studies suggest PDE5 inhibitors have potential as a treatment for myocardial IR injury and chronic HF.
